Ligand: Estradiol
Organism: Homo sapiens

Receptors in cell-cell communication lists:
ESR1 (Estrogen receptor): listed by MEBOCOST, MetaLinksDB; metabolite nuclear receptor; metabolite activation; metabolite binding; score 999; metabolite inhibition; PMID 28490809, 9925803
ESR2 (Estrogen receptor beta): listed by MEBOCOST, MetaLinksDB; metabolite nuclear receptor; metabolite activation; metabolite binding; score 999; metabolite inhibition; PMID 25765287, 20173016
GPER1 (G protein-coupled estrogen receptor 1): listed by MEBOCOST, MetaLinksDB; metabolite receptor; metabolite activation; metabolite binding; score 996; metabolite inhibition
NR1I2 (Nuclear receptor subfamily 1 group I member 2): listed by MEBOCOST, MetaLinksDB; metabolite nuclear receptor; metabolite activation; metabolite binding; score 893
ABCG2 (Broad substrate specificity ATP-binding cassette transporter ABCG2): listed by MetaLinksDB; metabolite inhibition; score 955; metabolite activation
AR (Androgen receptor): listed by MetaLinksDB; metabolite binding; score 996; metabolite inhibition; metabolite activation
EGFR (Epidermal growth factor receptor): listed by MetaLinksDB; metabolite activation; score 900
ESRRA (Steroid hormone receptor ERR1): listed by MetaLinksDB; metabolite binding; score 975; metabolite activation
ESRRB (Steroid hormone receptor ERR2): listed by MetaLinksDB; metabolite binding; score 851
ESRRG (Estrogen-related receptor gamma): listed by MetaLinksDB; metabolite binding; score 519
KCNMA1 (Calcium-activated potassium channel subunit alpha-1): listed by MetaLinksDB; metabolite activation
NR0B1 (Nuclear receptor subfamily 0 group B member 1): listed by MetaLinksDB; metabolite binding; score 567
NR0B2 (Nuclear receptor subfamily 0 group B member 2): listed by MetaLinksDB; metabolite binding; score 444
NR1H2 (Oxysterols receptor LXR-beta): listed by MetaLinksDB; metabolite binding; score 516
NR1H3 (Oxysterols receptor LXR-alpha): listed by MetaLinksDB; metabolite binding; score 441
NR1H4 (Bile acid receptor): listed by MetaLinksDB; metabolite binding; score 511
NR1I3 (Nuclear receptor subfamily 1 group I member 3): listed by MetaLinksDB; metabolite activation; metabolite binding; score 645
NR2C1 (Nuclear receptor subfamily 2 group C member 1): listed by MetaLinksDB; metabolite binding; score 457
NR2C2 (Nuclear receptor subfamily 2 group C member 2): listed by MetaLinksDB; metabolite binding; score 457
NR2E1 (Nuclear receptor subfamily 2 group E member 1): listed by MetaLinksDB; metabolite binding; score 397
NR2F1 (COUP transcription factor 1): listed by MetaLinksDB; metabolite binding; score 397
NR2F2 (COUP transcription factor 2): listed by MetaLinksDB; metabolite binding; score 472
NR2F6 (Nuclear receptor subfamily 2 group F member 6): listed by MetaLinksDB; metabolite binding; score 397
NR3C1 (Glucocorticoid receptor): listed by MetaLinksDB; metabolite binding; score 981; metabolite inhibition; metabolite activation
NR3C2 (Mineralocorticoid receptor): listed by MetaLinksDB; metabolite binding; score 454
NR5A1 (Steroidogenic factor 1): listed by MetaLinksDB; metabolite activation; score 815
NR6A1 (Nuclear receptor subfamily 6 group A member 1): listed by MetaLinksDB; metabolite binding; score 397
OXTR (Oxytocin receptor): listed by MetaLinksDB; metabolite activation; score 948
PGR (Progesterone receptor): listed by MetaLinksDB; metabolite binding; score 971; metabolite activation
PPARD (Peroxisome proliferator-activated receptor delta): listed by MetaLinksDB; metabolite binding; score 442
PPARG (Peroxisome proliferator-activated receptor gamma): listed by MetaLinksDB; metabolite binding; score 567
RARA (Retinoic acid receptor alpha): listed by MetaLinksDB; metabolite binding; score 908; metabolite activation
RARB (Retinoic acid receptor beta): listed by MetaLinksDB; metabolite binding; score 472
RARG (Retinoic acid receptor gamma): listed by MetaLinksDB; metabolite binding; score 397
RXRA (Retinoic acid receptor RXR-alpha): listed by MetaLinksDB; metabolite binding; score 397
RXRB (Retinoic acid receptor RXR-beta): listed by MetaLinksDB; metabolite binding; score 397
RXRG (Retinoic acid receptor RXR-gamma): listed by MetaLinksDB; metabolite binding; score 397
SLC22A1 (Solute carrier family 22 member 1): listed by MetaLinksDB; metabolite inhibition; score 744
SLC22A3 (Solute carrier family 22 member 3): listed by MetaLinksDB; metabolite inhibition; score 803
THRA (Thyroid hormone receptor alpha): listed by MetaLinksDB; metabolite binding; score 519
THRB (Thyroid hormone receptor beta): listed by MetaLinksDB; metabolite binding; score 503
TNFRSF11B (Tumor necrosis factor receptor superfamily member 11B): listed by MetaLinksDB; metabolite inhibition; score 900; metabolite activation
VDR (Vitamin D3 receptor): listed by MetaLinksDB; metabolite binding; score 550